A compound

[Properties]
* Formula: C15H15NO3
* Exact mass: 257.1052
* Mol weight: 257.28

Name of this compound: Ismine
KEGG compound C12181

[Cross-references]
* CAS: 1805-78-3
* PubChem: 14327
* KNApSAcK: C00028390
* NIKKAJI: J13.062A
